uncharacterized protein
KEGG ortholog K09797

[Functional classification]
* KEGG Orthology (KO) > Not Included in Pathway or Brite > Poorly characterized > Function unknown

[Genes in model organisms]
* Synechocystis sp. PCC 6803: slr1258

[Cross-references]
* COG: COG2859
